Organism: Staphylococcus aureus (strain Mu50 / ATCC 700699)

Sub-pathway: XMP from IMP
Step 1 of 1: Inosine-5'-monophosphate dehydrogenase, gene guaB (SAV0390), UniProt P65169, EC 1.1.1.205
  IMP + NAD(+) + H2O = XMP + NADH + H(+) [RHEA:11708]
  Cofactors: K(+)
  Regulation: Mycophenolic acid (MPA) is a non-competitive inhibitor that prevents formation of the closed enzyme conformation by binding to the same site as the amobile flap. In contrast, mizoribine monophosphate (MZP) is a competitive inhibitor that induces the closed conformation. MPA is a potent inhibitor of mammalian IMPDHs but a poor inhibitor of the bacterial enzymes. MZP is a more potent inhibitor of bacterial IMPDH.
  Evidence for the pathway: by sequence model

Pathway: XMP biosynthesis via de novo pathway (purine metabolism) in Staphylococcus aureus (strain Mu50 / ATCC 700699).
